# TGFb signalling
Organism: Mus musculus
Source: CellChatDB v2

Ligand -> receptor pairs (+ joins subunits):
1. Tgfb1 -> Tgfbr1+Tgfbr2 (secreted signaling; KEGG: mmu04350)
2. Tgfb2 -> Tgfbr1+Tgfbr2 (secreted signaling; KEGG: mmu04350)
3. Tgfb3 -> Tgfbr1+Tgfbr2 (secreted signaling; KEGG: mmu04350)
4. Tgfb1 -> Acvr1b+Tgfbr2 (secreted signaling; PMID 27449815)
5. Tgfb1 -> Acvr1c+Tgfbr2 (secreted signaling; PMID 27449815)
6. Tgfb2 -> Acvr1b+Tgfbr2 (secreted signaling; PMID 27449815)
7. Tgfb2 -> Acvr1c+Tgfbr2 (secreted signaling; PMID 27449815)
8. Tgfb3 -> Acvr1b+Tgfbr2 (secreted signaling; PMID 27449815)
9. Tgfb3 -> Acvr1c+Tgfbr2 (secreted signaling; PMID 27449815)
10. Tgfb1 -> Acvr1+Tgfbr1+Tgfbr2 (secreted signaling; PMID 29376829)
11. Tgfb2 -> Acvr1+Tgfbr1+Tgfbr2 (secreted signaling; PMID 29376829)
12. Tgfb3 -> Acvr1+Tgfbr1+Tgfbr2 (secreted signaling; PMID 29376829)

Soluble agonists: Fst, Thbs1
Soluble antagonists: Dcn, Emilin1, Fmod, Inhba, Inhbb, Inhbc, Inhbe, Lefty1, Lefty2, Ltbp1
Co-inhibitory receptors: Bambi
Ligand-side genes: Tgfb1 (Transforming growth factor beta-1 proprotein); Tgfb2 (Transforming growth factor beta-2 proprotein); Tgfb3 (Transforming growth factor beta-3 proprotein)
Receptor genes: Acvr1 (Activin receptor type-1); Acvr1b (Activin receptor type-1B); Acvr1c (Activin receptor type-1C); Tgfbr1 (TGF-beta receptor type-1); Tgfbr2 (TGF-beta receptor type-2)